POU5F1P1 and NANOGP8, two processed pseudogenes encoding functional proteins
Proteomics
Can Rise to the Challenge of Pseudogenes’
Coding Nature. Valeriia Vasylieva, et al. J Proteome Res. 2024 Dec 06;23(12). PMC11629383, F3

POU5F1P1 and NANOGP8, two processed pseudogenes encoding functional proteins. A. POU5F1 (green) has 7 copies in the human genome. POU5F1P1 (blue) is protein coding, while the other copies are noncoding according to Ensembl (version 110). POU5F1P5 is disconnected from the tree as it was not included in the cited study.48 B. Boxplot of the expression of each gene in the tissue with the highest detection according to GTEx58 (version 1.1.9). The expression is reported in transcript per million (TPM) and was highest in the kidney for POU5F1, cervix for POU5F1P1, nerve and brain for POU5F1P3 and POU5F1P4, testis for POU5F1P6, adipose tissue for POU5F1P7 and POU5F1P2, and skin for POU5F1P5. The relatively low expression (maximum of 12 TPM) can be explained by the fact that GTEx data are derived from adult tissue samples, while POU5F1 is known to be expressed in undifferentiated cells. Additionnaly, GTEx de facto excludes multimapping reads, which would underestimate the expression levels as POU5F1 shares a high sequence homology with its pseudogenes. C. POU5F1P1-encoded protein has a 95.8% homology with POU5F1. Mutations include 4 amino acid substitutions (pink) in the POU DNA-binding domains (purple), the HOX (green) box, and the disordered region in-between (yellow). The model was built by SWISS-MODEL on template 3l1p.1. D. POU5F1 (green) and NANOG (yellow) are both transcription factors maintaining cell pluripotency and self-renewal ability. Both the parental genes and their pseudogenes are associated with cancer,40 although the function of POU5F1B (blue) and NANOGP8 (violet) proteins remains unknown. The parental genes POU5F1 and NANOG are mostly expressed in embryonic cells147 while the POU5F1P1 and NANOGP8 are expressed in differentiated cells and cancer cells. POU5F1B expression is associated with the upregulation of tumor-growth-inducting genes (e.g., EGF21, IL-8, AREG),36 whereas POU5F1 expression causes stemness properties of cancer cells. Both POU5F1 and POU5F1B could be regulated through the β-catenin-TCF complex and the WNT/NOTCH or PI3K pathways in cancer cells. NANOGP8 is thought to be involved in the same phenotypes than NANOG18 such as tumor growth (through CDK4/6 and Cyclin D1 regulation), pluripotency, and self-renewal (activating embryonic stem cell (ESC) associated genes). SNAIL1 and p53 can activate and/or inhibit NANOG and NANOGP8 expression. NANOG and NANOGP8 induce the expression of SNAIL2, which inhibits the E-cadherin promoting the epithelial-to-mesenchymal transition (EMT). Similarly, NANOG and NANOGP8 can activate the STAT3 regulatory pathway, causing antiapoptotic effects. E. NANOG (yellow) has 11 pseudogenes in the human genome. The processed pseudogene NANOGP8 (violet) and unprocessed pseudogene NANOGP1 (gray) are protein coding.51 F. Boxplot of the expression of each gene in the tissue with the highest detection according to GTEx58 (version 1.1.9). The expression is reported in transcript per million (TPM) and was highest in the testis for NANOG, NANOGP1 and NANOGP8, brain for NANOGP4, NANOGP5 and NANOGP11, adipose tissue for NANOGP3 and NANOGP10, skin for NANOGP2 and NANOGP9, liver for NANOGP6, and artery for NANOGP7. As reported above (B) for POU5F1 and its pseudogenes, the expression may be underestimated due to the analytical pipeline. G. In human PeptideAtlas, no unique peptide is reported for NANOG or NANOGP8 proteins. The theoretical coverage shows the limited regions likely to be observed by proteomics. A peptide with a variant (K82N) is reported as multimapping due to the reported variant rs2889551. The alignment of the nucleotide sequences highlights the identity between NANOG and NANOGP8 at this locus and question the exactitude of the variant call for NANOG (dark blue for identical nucleotides)

Text mining of the figure suggests these Homo sapiens genes: NANOGP6, SHE, NANOGP3, NANOGP10, NANOGP2, H1-2, NANOGP11, NANOG, FGF21, AREG, STAT3, CDH1
